Butylated Hydroxyanisole
Oryctolagus cuniculus, Comparative Toxicogenomics Database, MeSH D002083

Effects on cell and tissue processes:
- Butylated Hydroxyanisole inhibits the reaction [Oxygen results in increased icosanoid biosynthetic process], in Lung (PMID 1559913)
- Butylated Hydroxyanisole inhibits the reaction [[Oxygen results in increased icosanoid biosynthetic process] which results in increased abundance of Thromboxane B2], in Lung (PMID 1559913)
